Organism: Homo sapiens

Regulation collected from pathway and interaction resources:
AR (Androgen receptor) regulates transcription of [this gene product] [HTRIdb; PMID 20610535]

Intercellular roles and location: intracellular

Target: ZBTB37
Identifier: Q5TC79
Protein name: Zinc finger and BTB domain-containing protein 37